Biotransformation rule bt0318: Carbamyl -> Amine + Carbonate (EAWAG-BBD)

Carbamate -> Amine
Aerobic Likelihood: Likely
EAWAG-BBD Reaction(s):
- Asulam (COC(=O)NS(=O)(=O)c1ccc(N)cc1) + H2O => Sulfanilamide (Nc1ccc(cc1)S(N)(=O)=O) + CH3OCO2-+ H+; catalysed by asulam hydrolase (EC 3.5.1.-); reference: Balba MT, Khan MR, Evans WC. Biochem Soc Trans (1979) 7(2): 405-7.
- N-Butylcarbamate (CCCCNC([O-])=O) + H2O => n-Butylamine (CCCCN); catalysed by N-butylcarbamate hydrolase (EC 3.5.1.-); reference: Fuchs A, de Vries FW. Antonie Van Leeuwenhoek (1978) 44(3-4): 283-92.
- Carbendazim (COC(=O)Nc1nc2ccccc2[nH]1) + H2O => 2-Aminobenzimidazole (Nc1nc2ccccc2[nH]1) + Monomethyl carbonate (COC([O-])=O); catalysed by carbendazim hydrolase (EC 3.5.1.-); reference: Wang Z, Wang Y, Gong F, Zhang J, Hong Q, Li S. Chemosphere (2010) 81(5): 639-44.
Comments:
This rule is based on De Schrijver and De Mot, 1999 and Balba et al., 1979.
Similarities:
bt0024: Ester --> Alcohol + Carboxylate
bt0027: primary Amide --> Carboxylate
bt0067: secondary Amide --> Carboxylate + primary Amine
bt0068: N-substituted Urea derivative --> Carbamate + primary Amine
bt0430: tertiary Amide --> Carboxylate + secondary Amine
Enzymes whose known reactions match this rule in silico (enviLink): N-butylcarbamate hydrolase (EC 3.5.1.-); methylenediurea deaminase (EC 3.5.3.21).